PCK2 (phosphoenolpyruvate carboxykinase 2, mitochondrial)
Homo sapiens, PhosphoSitePlus regulatory sites

Protein type: Carbohydrate Metabolism - citrate (TCA) cycle; Carbohydrate Metabolism - glycolysis and gluconeogenesis; Carbohydrate Metabolism - pyruvate; EC 4.1.1.32; Kinase, other; Lyase; Mitochondrial
UniProt: Q16822

Modified sites with a known effect (1):
- K491 acetylation: AAAEHKGkIIMHDPF | domain PEPCK_GTP | function: protein stabilization | process: carcinogenesis, induced; signaling pathway regulation | note: Isoenzyme transition from PCK1 to PCK2;  gluconeogenesis from glutamine and lactate enhanced tolerance to sorafenib;  development of sorafenib-resistant liver cancer cell; nonacetylated form of PCK2 was degraded via lysosomes | PMID 34166767
